EC 2.3.1.185: tropine acyltransferase

Other names: TAT; tropine acetyltransferase; tropine tigloyltransferase
Class: Transferases (EC 2.-.-.-) > Acyltransferases (EC 2.3.-.-) > Transferring groups other than amino-acyl groups (EC 2.3.1.-)
Reaction catalysed:
- tropine + an acyl-CoA = an O-acyltropine + CoA + H(+)
Rhea reactions: tropine + an acyl-CoA = an O-acyltropine + CoA + H(+) (RHEA:25516)
Comments:
- Exhibits absolute specificity for the endo/3alpha configuration found in tropine as pseudotropine (tropan-3beta-ol; see EC 2.3.1.186) is not a substrate.
- Acts on a wide range of aliphatic acyl-CoA derivatives, with tigloyl-CoA and acetyl-CoA being the best substrates.
- It is probably involved in the formation of the tropane alkaloid littorine, which is a precursor of hyoscyamine.
